Pathway figure: Pathway of NRF2-mediated oxidative stress response
Paper: MicroRNA profiling associated with muscle growth in modern broilers compared to an unselected chicken breed. Bhuwan Khatri, et al. BMC Genomics. 2018;19:683. PMC6142689, F5
Possible Homo sapiens genes, matched automatically to the figure's text: CP, EIF2AK3, GSTT1

Caption: Pathway of NRF2-mediated oxidative stress response. Color symbols were indicated in the legend of Fig.
